Pathway figure: Heart Failure in Pediatric Patients with Congenital Heart Disease
Paper: Heart Failure in Pediatric Patients with Congenital Heart Disease. Robert B. Hinton, et al. Circ Res. ;120(6):978-994. PMC5391045, Figure 2
Text mining of the figure suggests these Homo sapiens genes: TTN, DES, TCAP, PLN, MYL2, ACTN2, DSC2, DSP, PKP2, DSG2, LMNA, TNNT2, JUP, VCL, HRAS, CHD7, KRAS, NR2F2, MAP2K2, NODAL, GPC3

Caption: The network diagrams were generated using ToppCluster (www.toppcluster.cchmc.org) software. Gene lists were derived from clinically available next generation sequencing panels for cardiomyopathy (n=50) and CHD (n=44). A) Abstracted cluster network showing a selected subset of features from the following categories: Gene ontology (GO) GO: molecular function; GO: biological processes; GO: cellular component; human phenotype; mouse phenotype; pathway; disease (cardiomyopathy, CHD). The features are color coded by category and connected to cardiomyopathy (white circle ) and CHD gene nodes. B) Gene level network with nodes (blue) selected from features in GO: biological processes category. The network illustrates that regulation of cellular component of movement, actin filament-based processes, and cardiac chamber morphogenesis are shared in common between cardiomyopathy and CHD genes, whereas regulation of force of heart contraction and tube development are unshared.
